CAP2 (SGD:S000001296)
GO-CAM causal activity model. Organism: Saccharomyces cerevisiae S288C.

Annotated activities:
- CAP2 has actin filament binding [PMID 14769858]
- CAP2 acts in filamentous growth [PMID 15645503]
- CAP2 acts in barbed-end actin filament capping [PMID 1315784]
Other statements:
- CAP2 (located in actin cortical patch) [PMID 14769858]
- CAP2 (located in cellular bud tip) [PMID 1315784]
- CAP2 (located in incipient cellular bud site) [PMID 1315784]
- CAP2 (located in mating projection tip) [PMID 19053807]
- CAP2 (located in plasma membrane) [PMID 22842922]
- CAP2 (part of F-actin capping protein complex) [PMID 14769858]